BCL11A (BCL11 transcription factor A)
Homo sapiens, OmniPath curated transcription factor targets

Targets, with the resources that list them (442):
- GJB4: ENCODE-distal
- DDX17 (DEAD-box helicase 17): ENCODE-distal
- TMEM164: ENCODE-distal
- DMRT2: ENCODE-distal
- P2RY2 (purinergic receptor P2Y2): ENCODE-distal
- ZNF365: DoRothEA, ENCODE-distal, HOCOMOCO, ReMap
- NUCLEOLIN: ENCODE-distal
- LTB4R2: ENCODE-distal
- ADTRP: ENCODE-distal
- MS4A1: ENCODE-distal, ENCODE-proximal
- MYL2 (myosin light chain 2): ENCODE-distal
- ALOX15B: ENCODE-distal
- C16orf54: ENCODE-distal
- GRIA1: ENCODE-distal
- SULT1A4 (sulfotransferase family 1A member 4): ENCODE-distal
- SHOX: ENCODE-distal
- TRAF3: DoRothEA, ENCODE-distal, ReMap
- GCLC: ENCODE-distal
- INPP4B: ENCODE-distal
- CIITA: DoRothEA, ENCODE-distal, ENCODE-proximal, ReMap
- ANXA3: ENCODE-distal
- HBG2: CollecTRI, GOA, Pavlidis2021, SIGNOR; PMID 19153051, 20395365, 20712774, 23576758, 29606353
- LAD1: ENCODE-distal
- KRT31: ENCODE-distal
- CELF2 (CUGBP Elav-like family member 2): ENCODE-distal
- IL1R2: ENCODE-distal
- RSPH1: ENCODE-distal
- TSPOAP1: ENCODE-proximal
- GJB5: ENCODE-distal
- LY86: ENCODE-distal
- KRT14: ENCODE-distal
- PRNP: ENCODE-distal
- RUBCNL: ENCODE-distal
- CLNK: ENCODE-distal
- PARD6B: ENCODE-distal
- PALLD: ENCODE-distal
- STARD13: ENCODE-distal
- CALML5: ENCODE-distal
- MAD1L1: DoRothEA, ENCODE-distal, ReMap
- LAMC2: ENCODE-distal
- RHOH (ras homolog family member H): DoRothEA, ENCODE-distal, ReMap
- STX5: ENCODE-proximal
- CEACAM5: ENCODE-distal
- LPXN: ENCODE-proximal
- ITGAX: ENCODE-distal
- DUSP2: ENCODE-proximal
- CAPG: ENCODE-distal
- RCL1: ENCODE-distal
- FCER2 (Fc epsilon receptor II): ENCODE-distal, ENCODE-proximal
- DHFR: ENCODE-proximal
- DANCR (differentiation antagonizing non-protein coding RNA): ENCODE-proximal
- NIBAN3: ENCODE-distal
- CNFN: ENCODE-distal
- KRT15: ENCODE-distal
- ICOS: ENCODE-distal
- IRF5: ENCODE-proximal
- IGFL3: ENCODE-distal
- CRYBG1 (crystallin beta-gamma domain containing 1): ENCODE-distal
- DENND1C: ENCODE-distal
- H3C3: CollecTRI, ENCODE-proximal, ExTRI; PMID 15639232
- KIAA0930: ENCODE-distal
- ZCCHC7 (zinc finger CCHC-type containing 7): DoRothEA, ENCODE-distal, ReMap
- CCN1: ENCODE-proximal
- ST14: ENCODE-distal
- PDE5A: ENCODE-distal
- FREM2: ENCODE-distal
- IFIT1: ENCODE-distal
- TSPAN12 (tetraspanin 12): ENCODE-distal
- CACNA1E: ARACNe-GTEx, DoRothEA, ENCODE-distal, ReMap
- BCAS1: ENCODE-distal
- PLEKHS1: ENCODE-distal
- NPNT: ENCODE-distal
- DARS1: ENCODE-distal
- CD70: ENCODE-distal
- KRT6A (keratin 6A): ENCODE-distal
- SDR42E1: ENCODE-distal
- TPD52: DoRothEA, ENCODE-distal, ReMap
- ZNF718 (zinc finger protein 718): ENCODE-proximal
- RBM25: ENCODE-distal
- CCL3: ENCODE-proximal
- SLC16A14 (solute carrier family 16 member 14): ENCODE-distal
- CCDC28B: ENCODE-distal
- RDX: ENCODE-distal
- PDE4DIP: ENCODE-proximal
- HMSD: ENCODE-distal
- CALML3 (calmodulin like 3): ENCODE-distal
- MTRNR2L1: ENCODE-proximal
- KLC3: ENCODE-distal
- CRTAM: ENCODE-distal
- LAMA3: ENCODE-distal
- IL21R: DoRothEA, ENCODE-distal, ENCODE-proximal, ReMap
- YAP1: ENCODE-distal
- SNX16: ENCODE-proximal
- KRT18: ENCODE-distal
- OPTN: ENCODE-distal
- GFRA1: ENCODE-distal
- CD68: ENCODE-proximal
- LZTFL1: ENCODE-distal
- EGR1: ENCODE-proximal
- CACNG4: ENCODE-distal
- PYGL: ENCODE-distal
- TP53AIP1 (tumor protein p53 regulated apoptosis inducing protein 1): ENCODE-distal
- PADI2: ENCODE-distal
- LAMP1 (lysosome associated membrane protein 1): ENCODE-distal
- GRHL3: ENCODE-distal
- GSC: ENCODE-distal
- DUOXA1: ENCODE-distal
- C1orf116: ENCODE-distal
- NLE1: ENCODE-proximal
- RHD: ENCODE-distal
- TNFRSF13B: ENCODE-proximal
- GPR18: ENCODE-distal
- ARPC1A: ENCODE-distal
- DMKN: ENCODE-distal
- A2ML1: ENCODE-distal
- CXCR1: ENCODE-distal
- TINAGL1: ENCODE-distal
- IQCE: ENCODE-distal
- HLA-DQA1: ENCODE-distal
- GRAP2: ENCODE-distal
- GNA15: ENCODE-distal
- NEB: ENCODE-distal
- IL20RB: ENCODE-distal
- PRUNE2: ENCODE-distal
- UPK3BL1 (uroplakin 3B like 1): ENCODE-distal
- PERP: ENCODE-distal
- CD79B: ENCODE-distal
- TRAF1: DoRothEA, ENCODE-proximal, ReMap
- PLCG2: DoRothEA, ENCODE-distal, ReMap
- CSF2 (colony stimulating factor 2): ENCODE-distal
- CRCT1: ENCODE-distal
- SEMA3E (semaphorin 3E): ENCODE-distal
- FUT8: ENCODE-distal
- HCST: ENCODE-distal
- DLK2: ENCODE-distal
- GJB3: ENCODE-distal
- PGK1: ENCODE-distal
- HLA-DMA: ENCODE-distal
- CEACAM6: ENCODE-distal
- AFTPH: ENCODE-distal
- LITAF: ENCODE-distal
- MSX2: ENCODE-distal
- SEC22B: ENCODE-proximal
- HOXC6: ENCODE-distal
- CA2: ENCODE-distal
- SERINC2: ENCODE-distal
- HLA-DPB1: ENCODE-distal
- SULT2B1: ENCODE-distal
- AFAP1L2: ENCODE-distal
- MPEG1: ENCODE-proximal
- TLR10: ENCODE-distal
- ETFB: ENCODE-distal
- PROM2: ENCODE-distal
- GSDMA: ENCODE-distal
- H4C9: ENCODE-proximal
- KRT75: ENCODE-distal
- LAMA2: ENCODE-distal
- FRMD6: ENCODE-distal
- ACTB: DoRothEA, ENCODE-proximal, ReMap
- GPR132: DoRothEA, ENCODE-distal, ENCODE-proximal, ReMap
- SLC45A2: ENCODE-distal
- CCDC102A (coiled-coil domain containing 102A): ENCODE-proximal
- KRT5: ENCODE-distal
- KRT16: ENCODE-distal
- SNHG12: ENCODE-proximal
- NCOA3: ENCODE-distal
- NNMT: ENCODE-distal
- LAT: ENCODE-distal
- LIPG: ENCODE-distal
- LDHA: ENCODE-distal
- GPR15LG: ENCODE-distal
- NCAM1: ENCODE-distal
- FAHD2B: ENCODE-distal
- SLC35D4: DoRothEA, ENCODE-distal, ReMap
- RASAL3: ENCODE-distal
- P2RY10: ENCODE-distal
- ITGB7 (integrin subunit beta 7): ENCODE-distal
- DSC1: ENCODE-distal
- IRF4 (interferon regulatory factor 4): DoRothEA, ENCODE-proximal, ReMap
- AMZ1: ENCODE-distal
- MLPH: ENCODE-distal
- PLA1A (phospholipase A1 member A): ENCODE-distal
- DSC2: ENCODE-distal
- APBB1IP: DoRothEA, ENCODE-distal, ReMap
- AGR2 (anterior gradient 2, protein disulphide isomerase family member): ENCODE-distal
- SLC2A5: ENCODE-distal
- IRAG2: ENCODE-distal
- FLG: ENCODE-distal
- ZGRF1: ENCODE-proximal
- TNS1: ENCODE-distal
- FABP6: ENCODE-distal
- ARHGAP32: ENCODE-distal
- ALOX5AP: ENCODE-distal
- SPN: ENCODE-distal
- CD74: ENCODE-proximal
- SAMSN1: ENCODE-distal
- PLEKHA6: ENCODE-distal
- TSPAN14: ENCODE-distal
- IKZF3 (IKAROS family zinc finger 3): DoRothEA, ENCODE-distal, ReMap
- NECTIN4: ENCODE-distal
- KCNJ6: ENCODE-distal
- MFAP3L: ENCODE-distal
- LARP7: ENCODE-proximal
- TFPI2: ENCODE-distal
- SMARCE1 (SWI/SNF related BAF chromatin remodeling complex subunit E1): ENCODE-distal
- CDH11: ENCODE-distal
- SBSN: ENCODE-distal
- RPL7: ENCODE-distal
- ANO1: ENCODE-distal
- ZFP36L1: DoRothEA, ENCODE-proximal, ReMap
- MEF2C: DoRothEA, ENCODE-distal, ReMap
- SERPINB2: ENCODE-distal
- IFI27: ENCODE-distal
- H2BC5: ENCODE-proximal
- KSR1: ENCODE-proximal
- CSK: DoRothEA, ENCODE-proximal, ReMap
- KRT4: ENCODE-distal
- LYPD6B: ENCODE-distal
- NBN (nibrin): ENCODE-distal
- ARHGAP27: ENCODE-distal
- C19orf33: ENCODE-distal
- SASH3: ENCODE-distal
- CDKL1: ENCODE-distal
- KISS1: ENCODE-distal
- CYTIP: DoRothEA, ENCODE-distal, ReMap
- STX17: ENCODE-distal
- KRT1 (keratin 1): ENCODE-distal
- FUT3: ENCODE-distal
- RECQL5: ENCODE-distal
- SERPINB3: ENCODE-distal
- CAPS: ENCODE-distal
- AGR3: ENCODE-distal
- LSP1: ENCODE-proximal
- FANK1: ENCODE-proximal
- RFTN1: DoRothEA, ENCODE-proximal, ReMap
- POLDIP3: ENCODE-proximal
- CDKN2A: CollecTRI, DoRothEA, HTRI, HTRIdb; PMID 19340300
- EEF1A1: DoRothEA, ENCODE-proximal, ReMap
- TMEM150C: ENCODE-distal
- ITGB4: ENCODE-distal
- WDR74 (WD repeat domain 74): ENCODE-proximal
- TRIM69: ENCODE-distal
- LYPD3: ENCODE-distal
- EPS15L1: ENCODE-distal
- HLA-DRA: ENCODE-distal
- HERC5: ENCODE-distal
- BCL2A1: ENCODE-distal
- GPR183: ENCODE-distal
- TNS4: ENCODE-distal
- KRT13: ENCODE-distal
- ATP13A4: ENCODE-distal
- PMF1: ENCODE-proximal
- POU2F2: DoRothEA, ENCODE-distal, ReMap
- MYOG: ENCODE-distal
- ASTL: ENCODE-proximal
- LIMK2: ENCODE-distal
- IRX4: ENCODE-distal
- BCAS4: ENCODE-distal
- COL1A2: ENCODE-distal
- CLLU1: ENCODE-distal
- FANCA: ENCODE-distal
- BHLHE40: DoRothEA, ENCODE-proximal, ReMap
- SORL1: DoRothEA, ENCODE-distal, HOCOMOCO, ReMap
- ADGRF1: ENCODE-distal
- IRF2: DoRothEA, ENCODE-distal, ReMap
- CYP1B1: ENCODE-distal
- PRR15L: ENCODE-distal
- PPFIA4: ENCODE-distal
- PGCKA1: ENCODE-distal
- PKP1: ENCODE-distal
- CEACAM21 (CEA cell adhesion molecule 21): ENCODE-distal
- IL7: ENCODE-distal
- KLK8 (kallikrein related peptidase 8): ENCODE-distal
- FGD2: ENCODE-distal
- PTHLH: ENCODE-distal
- ICAM3: ENCODE-distal
- OFD1: ENCODE-distal
- TANC2: ENCODE-distal
- NAPSA (napsin A aspartic peptidase): ENCODE-distal
- RCC1 (regulator of chromosome condensation 1): DoRothEA, ENCODE-proximal, ReMap
- MTRNR2L8: ENCODE-proximal
- CFLAR: ENCODE-proximal
- THSD4: ENCODE-distal
- SERPINB5: ENCODE-distal
- EBI3 (Epstein-Barr virus induced 3): ENCODE-distal
- P2RY11: ENCODE-distal
- UNC45B: ENCODE-proximal
- IL12RB1: ENCODE-distal
- SERPINB13: ENCODE-distal
- PPP2CB: ENCODE-distal
- ALDH3B2: ENCODE-distal
- RAPGEFL1: ENCODE-distal
- PPP1R13B: ENCODE-distal
- JUP: ENCODE-distal
- SERPINB10: ENCODE-distal
- EIF4A2: ENCODE-distal
- SGPP2 (sphingosine-1-phosphate phosphatase 2): ENCODE-distal
- TSPO: ENCODE-distal
- HLA-DQB1: ENCODE-distal
- HLA-DRB1 (major histocompatibility complex, class II, DR beta 1): ENCODE-distal
- GPR55: ENCODE-distal
- THBS1: ENCODE-distal
- FMOD (fibromodulin): ENCODE-distal
- PTPRC: ENCODE-distal
- SCEL: ENCODE-distal
- MZT2B: ENCODE-distal
- CASP14: ENCODE-distal
- FXYD3: ENCODE-distal
- TLR7: ENCODE-distal
- ZNF750: ENCODE-distal
- AQP3: ENCODE-distal
- CD79A: ENCODE-distal
- PPM1K: ENCODE-distal
- IGFL1: ENCODE-distal
- CCDC50: ENCODE-distal
- SRCAP: ENCODE-distal
- KRT19: ENCODE-distal
- ID1: ENCODE-proximal
- UPK1B: ENCODE-distal
- GNPDA2 (glucosamine-6-phosphate deaminase 2): ENCODE-distal
- HBG1 (hemoglobin subunit gamma 1): CollecTRI, ExTRI, GEREDB, GOA, Pavlidis2021, SIGNOR; PMID 19657335, 20395365, 20712774, 23576758, 29606353
- B3GALT2: ENCODE-distal
- CPNE5: ENCODE-distal
- IL23R: ENCODE-distal
- SP140: DoRothEA, ENCODE-distal, HOCOMOCO, ReMap
- GPR65: ENCODE-distal
- ST3GAL1: DoRothEA, ENCODE-distal, ReMap
- DEGS2 (delta 4-desaturase, sphingolipid 2): ENCODE-distal
- CYB561: ENCODE-distal
- CTU2: ENCODE-distal
- ANKRD30BL: ENCODE-proximal
- PRMT1: ENCODE-distal
- APLP2: ENCODE-distal
- HOXC5: ENCODE-distal
- FGFBP1: ENCODE-distal
- LSR (lipolysis stimulated lipoprotein receptor): ENCODE-distal
- APP: ENCODE-distal
- LGALS7B: ENCODE-distal
- BLK: DoRothEA, ENCODE-proximal, ReMap
- PRRX1: ENCODE-distal
- MSH3: ENCODE-proximal
- GATA1: CollecTRI, DoRothEA, TRRUST; PMID 20542454, 23071749
- IL4I1: ENCODE-distal
- DUSP22: DoRothEA, ENCODE-proximal, ReMap
- MYH14 (myosin heavy chain 14): ENCODE-distal
- LYPD5: ENCODE-distal
- CD19: ENCODE-distal
- H1-3: ENCODE-proximal
- GPR87: ENCODE-distal
- GCSAM: ENCODE-distal
- AURKB: ENCODE-distal
- CCNK (cyclin K): ENCODE-distal
- NBPF1: ENCODE-proximal
- ASCL1: ENCODE-distal
- MTRNR2L2: ENCODE-proximal
- SERPINE2 (serpin family E member 2): ENCODE-distal
- NKG7: ENCODE-distal
- APOBEC3H: ENCODE-distal
- DSG1: ENCODE-distal
- IVL (involucrin): ENCODE-distal
- CRYZL1: ENCODE-distal
- ITGAL: ENCODE-distal
- CCR7: DoRothEA, ENCODE-distal, ENCODE-proximal, ReMap
- FAT1: ENCODE-distal
- TNFRSF17: ENCODE-distal
- TMEM79: ENCODE-distal
- TDRD1: ENCODE-distal
- TRAPPC2L (trafficking protein particle complex subunit 2L): ENCODE-distal
- PLEK: ENCODE-distal
- VGLL1: ENCODE-distal
- CD59 (CD59 molecule (CD59 blood group)): ENCODE-distal
- LAPTM5: DoRothEA, ENCODE-proximal, ReMap
- HCAR2: ENCODE-distal
- ZNF595: ENCODE-proximal
- ADORA1: ENCODE-distal
- HLA-DQA2: ENCODE-distal
- CD44: DoRothEA, ENCODE-distal, ReMap
- GATA3: ENCODE-distal
- SPIB: ENCODE-distal
- ZC3H7A: ENCODE-distal
- SCIMP: ENCODE-proximal
- EVL: ENCODE-distal
- ADGRG5: ENCODE-proximal
- FERMT1: ENCODE-distal
- FMN1: ENCODE-distal
- XG: ENCODE-distal
- PSMB9: ENCODE-distal
- KRT17: ENCODE-distal
- IL16: ENCODE-proximal
- MAP1LC3B2: ENCODE-proximal
- CDK15: ENCODE-distal
- TRPM4: ENCODE-distal
- ST6GALNAC2: ENCODE-distal
- HSH2D: ENCODE-distal
- C12orf57: ENCODE-proximal
- CHD6: ENCODE-distal
- CYB561A3: ENCODE-distal
- KLF6: DoRothEA, ENCODE-distal, ReMap
- LDLRAD4: ENCODE-proximal
- DUOX1: ENCODE-distal
- TLR1: ENCODE-distal
- PFN2: ENCODE-distal
- SERPINB7: ENCODE-distal
- HVCN1: ENCODE-distal
- PTMA: ENCODE-proximal
- KRT6C: ENCODE-distal
- ADGRF4: ENCODE-distal
- STAP1: ENCODE-distal
- GFI1: ENCODE-distal
- UBC: DoRothEA, ENCODE-proximal, ReMap
- TGM1: ENCODE-distal
- NEK6: DoRothEA, ENCODE-distal, ReMap
- WWOX: ENCODE-distal
- HLA-DPA1: ENCODE-distal
- PTPN6: ENCODE-proximal
- CITED2: ENCODE-distal
- DSG3: ENCODE-distal
- KRT222: ENCODE-distal
- MMP10: ENCODE-distal
- HLA-DMB: ENCODE-distal, ENCODE-proximal
- PPM1D: ENCODE-distal
- CALCR: ENCODE-distal
- EHF: ENCODE-distal
- MYO1B: ENCODE-distal
- MYBPH: ENCODE-distal
- KRTDAP: ENCODE-distal
- CORO1A: ENCODE-distal
- ALS2CL: ENCODE-distal
- TMEM119: ENCODE-distal
- ZFP36 (ZFP36 zinc finger CCCH-type): ENCODE-proximal
- LCP1: DoRothEA, ENCODE-distal, HOCOMOCO, ReMap
- RND3: ENCODE-distal
- TLR6: ENCODE-distal
- SLC13A3: ENCODE-distal
- RAB38: ENCODE-distal
- HEPHL1: ENCODE-distal
- PSTPIP1: ENCODE-distal
- BTLA: ENCODE-distal
- CD37: ENCODE-distal
- IL1RN: ENCODE-distal
- UBE2G1: ENCODE-proximal
- RUNX3 (RUNX family transcription factor 3): ARACNe-GTEx, DoRothEA, ENCODE-distal, ReMap
